Protein pupylation in Arthrobacter sp. (strain FB24)

Class: Protein modification

Member: Pup--protein ligase, gene pafA (Arth_2178), UniProt A0JWY8, EC 6.3.1.19
  ATP + [prokaryotic ubiquitin-like protein]-L-glutamate + [protein]-L-lysine = ADP + phosphate + N(6)-([prokaryotic ubiquitin-like protein]-gamma-L-glutamyl)-[protein]-L-lysine.
  Evidence for the pathway: by sequence model
